Organism: Homo sapiens
Source: HGNC, mainclass

Members (6):
CSH1, CSH2, CSHL1, GH1, GH2, PRL

Category: Growth hormone family